MNXR117156: reaction in the MetaNetX namespace

Reaction: aminopyrrolnitrin (MNXM10692) + NAD(P)H (MNXM162231) + 2 O2 (MNXM735438) = NAD(P) (MNXM137) + pyrrolnitrin (MNXM21422) + 2 H2O (WATER)
Not balanced or not checked.
Compounds:
- aminopyrrolnitrin (MNXM10692; chebi:85786), C10H8Cl2N2, charge 0, SMILES NC1=C(C2=CNC=C2Cl)C=CC=C1Cl
- NAD(P)H (MNXM162231; metacycM:NADH-P-OR-NOP), C21H26N7O14P2*, charge -2, SMILES [*]O[C@@H]1[C@H](O)[C@@H](COP(=O)([O-])OP(=O)([O-])OC[C@H]2O[C@@H](N3C=CCC(C(N)=O)=C3)[C@H](O)[C@@H]2O)O[C@H]1N1C=NC2=C1N=CN=C2N
- O2 (MNXM735438; chebi:15379), O2, charge 0, SMILES O=O
- NAD(P) (MNXM137; metacycM:NAD-P-OR-NOP), C21H25N7O14P2*, charge -1, SMILES [*]O[C@@H]1[C@H](O)[C@@H](COP(=O)([O-])OP(=O)([O-])OC[C@H]2O[C@@H]([N+]3=CC=CC(C(N)=O)=C3)[C@H](O)[C@@H]2O)O[C@H]1N1C=NC2=C(N)N=CN=C21
- pyrrolnitrin (MNXM21422; chebi:32079), C10H6Cl2N2O2, charge 0, SMILES O=[N+]([O-])C1=C(C2=CNC=C2Cl)C=CC=C1Cl
- H2O (WATER; mnx:WATER), H2O, charge 0, SMILES [H]O[H]
EC numbers: 1.14.13

The same reaction in each source database:
- MetaCyc RXN-11794: aminopyrrolnitrin + 2 dioxygen + NAD(P)H + H+ => pyrrolnitrin + NAD(P)+ + 2 H2O
- ModelSEED rxn45560: 2 O2 + H+ + 3-chloro-4-(2-amino-3-chlorophenyl)pyrrole + NADH-P-OR-NOP = 2 H2O + Pyrrolnitrin + NAD-P-OR-NOP
